caveolae-associated protein 2
KEGG ortholog K27813
Symbol: CAVIN2, SDPR

## Functional classification
- KEGG Orthology (KO) > Brite Hierarchies > Protein families: genetic information processing > Membrane trafficking
- Membrane trafficking > Endocytosis > Lipid raft mediated endocytosis > Caveolin-mediated endocytosis

## Genes in model organisms
- Homo sapiens (human): CAVIN2
- Mus musculus (house mouse): Cavin2
- Rattus norvegicus (rat): Cavin2
- Danio rerio (zebrafish): cavin2a, cavin2b

## Cross-references
- GO: 0005080 0001786

## References
- Gustincich S et al. The human serum deprivation response gene (SDPR) maps to 2q32-q33 and codes for a phosphatidylserine-binding protein. Genomics 57:120-9 (1999) PMID:10191091
